Curated chemical-gene interactions, Comparative Toxicogenomics Database
Organism: Mus musculus

Effects on cell and tissue processes:
- the compound results in increased positive regulation of T-helper 2 cell cytokine production, in Spleen, T-Lymphocytes (PMID 15770538)

Compound: ginsenoside F1 (MeSH C055327)
